Reaction: (6E)-8-oxogeranial + NADP(+) + H2O = Methyl 9-oxononanoate + NADPH
Not balanced or not checked.
Compounds:
- (6E)-8-oxogeranial (MNXM1790; chebi:64239), C10H14O2, charge 0, SMILES C/C(C=O)=C\CC/C(C)=C/C=O
- NADP(+) (MNXM5; chebi:58349), C21H25N7O17P3, charge -3, SMILES NC(=O)C1=CC=C[N+]([C@@H]2O[C@H](COP(=O)([O-])OP(=O)([O-])OC[C@H]3O[C@@H](N4C=NC5=C4N=CN=C5N)[C@H](OP(=O)([O-])[O-])[C@@H]3O)[C@@H](O)[C@H]2O)=C1
- H2O (WATER; mnx:WATER), H2O, charge 0, SMILES [H]O[H]
- Methyl 9-oxononanoate (MNXM61736; chebi:177721), C10H18O3, charge 0, SMILES COC(=O)CCCCCCCC=O
- NADPH (MNXM738702; chebi:57783), C21H26N7O17P3, charge -4, SMILES NC(=O)C1=CN([C@@H]2O[C@H](COP(=O)([O-])OP(=O)([O-])OC[C@H]3O[C@@H](N4C=NC5=C4N=CN=C5N)[C@H](OP(=O)([O-])[O-])[C@@H]3O)[C@@H](O)[C@H]2O)C=CC1

The same reaction in each source database:
- ModelSEED: H2O + NADP + 3 H+ + 8-Oxogeranial = NADPH + methyl 8-formyloctanoate

Names: aldehyde dehydrogenase [NAD(P)+]; ALDEHYDE-DEHYDROGENASE-NADORNOP+-RXN.c.metaexp.CPD-9840_CPD-9978_NADP_NADPH; ALDH; aldehyde:NAD(P)+ oxidoreductase; aldehyde dehydrogenase [NAD(P)(+)]
EC numbers: 1.2.1.5 (aldehyde dehydrogenase [NAD(P)(+)])
Source identifiers: ModelSEED rxn36642
MetaNetX MNXR181951
